Swimming behavior enabled by mecp2 Drer
GO-CAM causal activity model. Organism: Danio rerio.
Gene products: mecp2

Activities:
1. activity of mecp2 [mutant phenotype: PMID 40596833]
   is causally upstream of or within swimming behavior [mutant phenotype: PMID 40596833]